1-O-methyl-(5Z,8Z,11Z,14Z)-eicosatetraenoate (cpd40947) in ModelSEED biochemistry

formula C21H34O2, charge 0; SMILES CCCCC/C=C\C/C=C\C/C=C\C/C=C\CCCC(=O)OC; InChIKey OFIDNKMQBYGNIW-ZKWNWVNESA-N

Synonyms: (5Z,8Z,11Z,14Z)-icosatetraenoate methyl ester; arachidonate methyl ester; arachidonic acid methyl ester; methyl (5Z,8Z,11Z,14Z)-icosa-5,8,11,14-tetraenoate; methyl all-cis-5,8,11,14-eicosatetraenoate

ChEBI 78033

Consumed in:
- O2 + 1-O-methyl-(5Z,8Z,11Z,14Z)-eicosatetraenoate => 1-O-methyl (5Z,8Z,10E,12R,14Z)-hydroperoxyiecosatetraenoate (rxn51366)
- O2 + 1-O-methyl-(5Z,8Z,11Z,14Z)-eicosatetraenoate => 1-O-methyl-(12S)-hydroperoxy-(5Z,8Z,10E,14Z)-eicosatetraenoate (rxn51367)
- O2 + 1-O-methyl-(5Z,8Z,11Z,14Z)-eicosatetraenoate => 1-O-methyl-8-hydroperoxy-(5Z,9E,11Z,14Z)-eicosatetraenoate (rxn51741)
- O2 + 1-O-methyl-(5Z,8Z,11Z,14Z)-eicosatetraenoate => 1-O-methyl-(8R)-hydroperoxy-(5Z,9E,11Z,14Z)-eicosatrienoate (rxn55140)
- H2O + 1-O-methyl-(5Z,8Z,11Z,14Z)-eicosatetraenoate <=> H+ + Methanol + Arachidonate (rxn55386)